SynGO synapse annotation of Apbb1
Organism: Mus musculus
Type: Gene Ontology causal activity model
Rationale: Using fluorescence microscopy, APPBP1 KO mice were found to have a smaller density of spines in hippocampal CA1 neurons. The neurons exhibited reduced post-tetanic potentiation values and deficits in the maintenance of LTP. In addition, NMJ from APPBP1 KO mice show smaller pre- and postsynaptic areas and decreased aposition as compared to wild type controls. 10/102017 Pim - The authors mention that APBB1 is a scaffold protein and show effects on spine density after perturbation. LTP is affected. Moreover, the NJM structure is perturbed. Because of the known scaffolding function I agree with the expert that it is likely that organizing the synaptic structure is the prinicpal role of APBB1 and that effects on LTP are a consequence of this.. Experimental description: From Materials and Methods "FE65- and FE65L1-KO mice14 were backcrossed a minimum of ten times on the C57/BL6J (Janvier) mouse background prior to this study"
Gene products: Apbb1

Annotated activities:
1. activity of Apbb1 [PMID 27734846]
   part of: synapse organization (occurs in glutamatergic synapse (part of hippocampal formation)) [PMID 27734846]

2. activity of Apbb1 [PMID 27734846]
   part of: synapse organization (occurs in neuromuscular junction) [PMID 27734846]

3. activity of Apbb1 [PMID 27734846]
   part of: synapse organization (occurs in Schaffer collateral - CA1 synapse) [PMID 27734846]